A glycan

Properties
* Mass: 958.8
* Composition: (Gal)1 (GalNAc)1 (GlcNAc)1 (LFuc)2 (P)1

The glycan described above: (Gal)1 (GalNAc)1 (GlcNAc)1 (LFuc)2 (P)1
KEGG glycan G06470

Cross-references
* CCSD
* GlyTouCan: G33373MR
* JCGGDB: JCGG-STR030389
